RPA1 (replication protein A1, 70kDa)
Signalling relations curated in SPIKE. Organism: Homo sapiens.

- Member of: BLM complex (complex); DNA Replication Factor A (complex); RPA (complex)
- Upstream: ATM regulates (effect not stated) RPA1 by phosphorylation [Oakley 2001, PMID 11359916] [Matsuoka 2007, PMID 17525332]
- Upstream: TIPIN activates (+) the regulation of ATR-ATRIP by RPA1 by dephosphorylation, acting on RPA1 [Kondratov 2007, PMID 17644383]
- Upstream: ATR regulates (effect not stated) RPA1 by phosphorylation. Stokes et al (Comb Lab) [Stokes 2007, PMID 18077418]
- Upstream: ssDNA activates (+) RPA1 by physical interaction [Riches 2008, PMID 18644834]
- Upstream: PRKDC regulates (effect not stated) RPA1 by phosphorylation [Shrivastav 2008, PMID 18157161]
- Downstream: RPA1 activates (+) ATR-ATRIP by physical interaction, acting on ATRIP [Ball 2005, PMID 15743907]
- Downstream: RPA1 activates (+) FEN1 by physical interaction [Zheng 2005, PMID 15592449]
- Downstream: RPA1 activates (+) BRIP1 by physical interaction [Suhasini 2009, PMID 19419957] [Gupta 2007, PMID 17596542]
- Interacts with: RB1CC1 (IP) [PMID 20562859]; SELENBP1 (IP) [PMID 16169070]; ENOPH1 [PMID 14747526]; RMI1 (Y2H) [PMID 17145710]; TCEA2 (IP) [PMID 16169070]; ssDNA [PMID 15279788]; ATG101 (IP) [PMID 20562859]; TP53 (Y2H) [PMID 17145710]; ATRIP (IP) [PMID 17339343]; MUTYH (IP) [PMID 11092888]; CPE (IP) [PMID 16169070]; TIMELESS-TIPIN (IP) [PMID 17141802]; BLM (Y2H) [PMID 15965237, 17145710, 18644834]; ASCC2 (IP) [PMID 16169070]; POLA1 [PMID 17666013]; RBM23 (IP) [PMID 16169070]; WRN (Y2H) [PMID 10373438, 14734561, 17145710]; XPA (IP) [PMID 7565690]; HGH1 (Y2H) [PMID 17145710]; RPA3 (Y2H) [PMID 17145710]; RPA2 (Y2H) [PMID 15965237, 17145710]; AKTIP (IP) [PMID 16169070]; CCHCR1 (Y2H) [PMID 16169070]; RECQL (IP) [PMID 15096578]; BRIP1 (IP) [PMID 17596542]
- Interacts with: PRIM2 (IP) [PMID 17673209]